N(6),N(6)-dimethyladenosine
Homo sapiens, Comparative Toxicogenomics Database, MeSH C021013

N(6),N(6)-dimethyladenosine results in decreased expression of protein:
- ADAM17 (PMID 36558177)
- BSG (PMID 36574092)

Interactions in context:
- N(6),N(6)-dimethyladenosine inhibits the reaction [Cycloheximide results in decreased stability of ADAM17 protein] (PMID 36558177)
